# hsa-miR-8076

Organism: Homo sapiens
Source: miRTarBase
Content: experimentally tested microRNA to target interactions; genes are those of the organism named

Weak evidence from HITS-CLIP, PMID 19536157 (1):
SOBP

Weak evidence from HITS-CLIP, PMID 23313552 (3):
- SLC16A6 (solute carrier family 16 member 6)
- ZFP91 (ZFP91 zinc finger protein, atypical E3 ubiquitin ligase)
- ZNF83 (zinc finger protein 83)

Weak evidence from HITS-CLIP, PMID 23706177 (1):
POPDC1

Weak evidence from HITS-CLIP, PMID 23824327 (4):
- CD180 (CD180 molecule)
- PCDH7 (protocadherin 7)
- ACTR2 (actin related protein 2)
- PALS2 (protein associated with LIN7 2, MAGUK p55 family member)

Weak evidence from HITS-CLIP, PMID 27418678 (4):
PIGM, DNAL1, OMD, ZNF431

Weak evidence from HITS-CLIP, PMID 28735896 (1):
HSF2

Weak evidence from PAR-CLIP, HITS-CLIP, PMID 21572407 (1):
POP7

Weak evidence from PAR-CLIP, PMID 20371350 (10):
- RO60 (Ro60, Y RNA binding protein)
- IRF2BP2 (interferon regulatory factor 2 binding protein 2)
- ZNF117 (zinc finger protein 117)
- SMAD4 (SMAD family member 4)
- MRTFB (myocardin related transcription factor B)
- TNFRSF21 (TNF receptor superfamily member 21)
- MSANTD4 (Myb/SANT DNA binding domain containing 4 with coiled-coils)
- CAPZA2 (capping actin protein of muscle Z-line subunit alpha 2)
- ATXN1 (ataxin 1)
- PANK3 (pantothenate kinase 3)

Weak evidence from PAR-CLIP, PMID 21572407 (9):
AURKA, BOLA3, MAPK6, MED4, PGAM4, PTPRD, SERP1, SLC35E3, ZC3H4

Weak evidence from PAR-CLIP, PMID 22012620 (6):
- PLK2 (polo like kinase 2)
- RORA (RAR related orphan receptor A)
- LPGAT1 (lysophosphatidylglycerol acyltransferase 1)
- FRK (fyn related Src family tyrosine kinase)
- ARL10 (ARF like GTPase 10)
- RRP8 (ribosomal RNA processing 8)

Weak evidence from PAR-CLIP, PMID 22100165 (1):
ZNF623

Weak evidence from PAR-CLIP, PMID 23446348 (23):
- ADCY9 (adenylate cyclase 9)
- BACH1 (BTB domain and CNC homolog 1)
- CCNT1 (cyclin T1)
- CRADD (CARD and death domain containing adaptor protein)
- DEK (DEK proto-oncogene)
- FKBP14 (FKBP prolyl isomerase 14)
- G3BP2 (G3BP stress granule assembly factor 2)
- GRAMD1B (GRAM domain containing 1B)
- HOXA10 (homeobox A10)
- KCNJ6 (potassium inwardly rectifying channel subfamily J member 6)
- MARCKS (myristoylated alanine rich protein kinase C substrate)
- MBTD1 (mbt domain containing 1)
- MTRNR2L6 (MT-RNR2 like 6 (pseudogene))
- NHS (NHS actin remodeling regulator)
- NONO (non-POU domain containing octamer binding)
- PMAIP1 (phorbol-12-myristate-13-acetate-induced protein 1)
- RPL23A (ribosomal protein L23a)
- RPL41 (ribosomal protein L41)
- RUNX1T1 (RUNX1 partner transcriptional co-repressor 1)
- SATB1 (SATB homeobox 1)
- SHOX2 (SHOX homeobox 2)
- ZNF12 (zinc finger protein 12)
- ZNF512B (zinc finger protein 512B)

Weak evidence from PAR-CLIP, PMID 23592263 (8):
BBX, C19orf53, CDC25B, MPRIP, MSI2, PTP4A1, RAB5B, SLC38A1

Weak evidence from PAR-CLIP, PMID 24398324 (7):
- DGS2 (DiGeorge syndrome/velocardiofacial syndrome complex 2)
- DNAJB9 (DnaJ heat shock protein family (Hsp40) member B9)
- RMND5A (required for meiotic nuclear division 5 homolog A)
- PSMD7 (proteasome 26S subunit, non-ATPase 7)
- MTRNR2L8 (MT-RNR2 like 8 (pseudogene))
- MTRNR2L10 (MT-RNR2 like 10 (pseudogene))
- SUMO1 (small ubiquitin like modifier 1)

Weak evidence from PAR-CLIP, PMID 26701625 (1):
SIAH2
